MNXR141845: nitric-oxide:ferricytochrome-c oxidoreductase

Reaction: nitrite (MNXM107) + 2 H(+) (MNXM1) + Cytochrome c2 (MNXM731962) = nitric oxide (MNXM1107902) + Cytochrome c3 (MNXM731953) + H2O (WATER)
Mass and charge balanced.
EC numbers: 1.7.2.1 (nitrite reductase (NO-forming))

The same reaction in each source database:
- ModelSEED rxn00567 (nitric-oxide:ferricytochrome-c oxidoreductase; R00783; nitrite reductase (NO-forming)): H2O + Cytochrome c3+ + NO = H+ + Nitrite + Cytochrome c2+
- ModelSEED rxn35316 (nitrite reductase (NO-forming); R_NITR_LPAREN_NO_RPAREN_; nitric-oxide:ferricytochrome-c oxidoreductase): H+ + Nitrite + Cytochrome c2+ = H2O + Cytochrome c3+ + NO
